Curated chemical-gene interactions, Comparative Toxicogenomics Database
Organism: Rattus norvegicus

Interactions in context:
- [the compound co-treated with coenzyme Q10] inhibits the reaction [Aluminum Chloride results in decreased phosphorylation of AKT1 protein] (PMID 32383521)
- [the compound co-treated with coenzyme Q10] inhibits the reaction [Aluminum Chloride results in increased cleavage of AKT1 protein] (PMID 32383521)
- the compound inhibits the reaction [Aluminum Chloride results in decreased phosphorylation of AKT1 protein] (PMID 32383521)
- the compound inhibits the reaction [Aluminum Chloride results in increased cleavage of AKT1 protein] (PMID 32383521)
- [the compound co-treated with coenzyme Q10] inhibits the reaction [Aluminum Chloride results in increased expression of APP protein] (PMID 32383521)
- the compound inhibits the reaction [Aluminum Chloride results in increased expression of APP protein] (PMID 32383521)
- [the compound co-treated with coenzyme Q10] inhibits the reaction [Aluminum Chloride results in increased expression of IL1B protein] (PMID 32383521)
- the compound inhibits the reaction [Aluminum Chloride results in increased expression of IL1B protein] (PMID 32383521)
- [the compound co-treated with coenzyme Q10] inhibits the reaction [Aluminum Chloride results in increased expression of IL6 protein] (PMID 32383521)
- the compound inhibits the reaction [Aluminum Chloride results in increased expression of IL6 protein] (PMID 32383521)
- [the compound co-treated with coenzyme Q10] inhibits the reaction [Aluminum Chloride affects the phosphorylation of IRS1 protein] (PMID 32383521)
- the compound inhibits the reaction [Aluminum Chloride affects the phosphorylation of IRS1 protein] (PMID 32383521)
- [Acetylglucosamine analog binds to the compound] which binds to SELL protein (PMID 12191509)
- SLC5A6 results in increased transport of the compound (PMID 10516089, 9516450)
- Sodium affects the reaction [SLC5A6 results in increased transport of the compound] (PMID 10516089)
- Thioctic Acid inhibits the reaction [SLC5A6 results in increased transport of the compound] (PMID 9516450)
- [the compound co-treated with coenzyme Q10] inhibits the reaction [Aluminum Chloride results in increased expression of TNF protein] (PMID 32383521)
- the compound inhibits the reaction [Aluminum Chloride results in increased expression of TNF protein] (PMID 32383521)

Effects on cell and tissue processes:
- [the compound co-treated with coenzyme Q10] inhibits the reaction [[Aluminum Chloride affects glutathione metabolic process] which results in decreased abundance of Glutathione], in Brain (PMID 32383521)
- the compound inhibits the reaction [[Aluminum Chloride affects glutathione metabolic process] which results in decreased abundance of Glutathione], in Brain (PMID 32383521)
- [the compound co-treated with coenzyme Q10] inhibits the reaction [Aluminum Chloride results in increased inflammatory response], in Brain (PMID 32383521)
- the compound inhibits the reaction [Aluminum Chloride results in increased inflammatory response], in Brain (PMID 32383521)
- [the compound co-treated with coenzyme Q10] inhibits the reaction [[Aluminum Chloride affects lipid catabolic process] which results in increased abundance of Malondialdehyde], in Brain (PMID 32383521)
- the compound inhibits the reaction [[Aluminum Chloride affects lipid catabolic process] which results in increased abundance of Malondialdehyde], in Brain (PMID 32383521)
- [the compound co-treated with coenzyme Q10] inhibits the reaction [Aluminum Chloride results in decreased memory] (PMID 32383521)
- the compound inhibits the reaction [Aluminum Chloride results in decreased memory] (PMID 32383521)
- [the compound co-treated with coenzyme Q10] inhibits the reaction [Aluminum Chloride results in decreased superoxide dismutase activity], in Brain (PMID 32383521)
- the compound inhibits the reaction [Aluminum Chloride results in decreased superoxide dismutase activity], in Brain (PMID 32383521)

Compound: Biotin (MeSH D001710)
